LCAT (lecithin-cholesterol acyltransferase)
Signalling relations curated in SPIKE. Organism: Homo sapiens.

Interacts with: APOA1 (IP) [PMID 16189514]